ursolate biosynthesis (MetaCyc pathway; reactions matched in BKMS-react)

1. alpha-amyrin + reduced [NADPH-hemoprotein reductase] + dioxygen = uvaol + oxidized [NADPH-hemoprotein reductase] + H2O
   enzyme: no enzyme assigned
   note: natural substrates, generic, protein
   ids: MetaCyc RXN-13500
2. uvaol + reduced [NADPH-hemoprotein reductase] + dioxygen = ursolic aldehyde + oxidized [NADPH-hemoprotein reductase] + H2O
   enzyme: no enzyme assigned
   note: natural substrates, generic, protein
   ids: MetaCyc RXN-13501
3. ursolic aldehyde + reduced [NADPH-hemoprotein reductase] + dioxygen = ursolate + oxidized [NADPH-hemoprotein reductase] + H2O + H+
   enzyme: no enzyme assigned
   note: natural substrates, generic, protein
   ids: MetaCyc RXN-13502
Gene names in square brackets are Swiss-Prot proteins with that EC number.